RbsR regulon
Salmonella typhimurium LT2, RegPrecise 3

Biological process: Ribose utilization
Effector: Ribose
Regulator family: LacI
Regulator locus tag: STM3886
Regulog: RbsR - Enterobacteriales
Regulator type: Transcription factor
Regulation mode: repressor
Size: 6 genes in 1 operons
Method: comparative genomics reconstruction; positions are relative to the first gene's start codon

Regulated operons:
Operon rbsD-rbsA-rbsC-rbsB-rbsK-rbsR
  Sites: CTAGCGAAACGTTTCGACGG at -111 (score 6.2); CCAGCGAAACGTTTCGCTAG at -32 (score 7.1)
  rbsD (STM3881): D-ribose pyranase (D-ribose mutarotase) (EC 5.5.1.n1)
  rbsA (STM3882): Ribose ABC transport system, ATP-binding protein RbsA (TC 3.A.1.2.1)
  rbsC (STM3883): Ribose ABC transport system, permease protein RbsC (TC 3.A.1.2.1)
  rbsB (STM3884): Ribose ABC transport system, periplasmic ribose-binding protein RbsB (TC 3.A.1.2.1)
  rbsK (STM3885): Ribokinase (EC 2.7.1.15)
  rbsR (STM3886): Transcriptional repressor of ribose utilization, LacI family
